Pathway: protein lipoylation via endogenous pathway
Organism: Serratia proteamaculans (strain 568)

Class: Protein modification

Sub-pathway: protein N(6)-(lipoyl)lysine from octanoyl-[acyl-carrier-protein]
Step 1 of 2: Octanoyltransferase, gene lipB (Spro_1196), UniProt A8GB10, EC 2.3.1.181
  octanoyl-[ACP] + L-lysyl-[protein] = N(6)-octanoyl-L-lysyl-[protein] + holo-[ACP] + H(+) [RHEA:17665]
  Location: Cytoplasm
  Function: Catalyzes the transfer of endogenously produced octanoic acid from octanoyl-acyl-carrier-protein onto the lipoyl domains of lipoate-dependent enzymes. Lipoyl-ACP can also act as a substrate although octanoyl-ACP is likely to be the physiological substrate.
  Evidence for the pathway: by sequence model
Step 2 of 2: Lipoyl synthase, gene lipA (Spro_1195), UniProt A8GB09, EC 2.8.1.8
  [[Fe-S] cluster scaffold protein carrying a second [4Fe-4S](2+) cluster] + N(6)-octanoyl-L-lysyl-[protein] + 2 oxidized [2Fe-2S]-[ferredoxin] + 2 S-adenosyl-L-methionine + 4 H(+) = [[Fe-S] cluster scaffold protein] + N(6)-[(R)-dihydrolipoyl]-L-lysyl-[protein] + 4 Fe(3+) + 2 hydrogen sulfide + 2 5'-deoxyadenosine + 2 L-methionine + 2 reduced [2Fe-2S]-[ferredoxin] [RHEA:16585]
  Cofactors: [4Fe-4S] cluster
  Location: Cytoplasm
  Evidence for the pathway: by sequence model
